pectin degradation locus of Bacteroides cellulosilyticus (PUL0534)
============================================================

Experimentally studied polysaccharide utilization locus (dbCAN-PUL).
Substrate: pectin
Direction: degradation
Organism: Bacteroides cellulosilyticus
Genome: CP012801.1, 1395119-1415148
Loci: BcellWH2_01286-BcellWH2_01294
Evidence: RNA-Seq
PMID: 23976882
CAZyme families: GH13_10,GH133,GH147,GH2,GH53
Paper: Effects of diet on resource utilization by a model human gut microbiota containing Bacteroides cellulosilyticus WH2, a symbiont with an extensive glycobiome. 23976882, PLoS Biol. 2013;11(8):e1001637. doi: 10.1371/journal.pbio.1001637. Epub 2013 Aug 20.

The human gut microbiota is an important metabolic organ, yet little is known about how its individual species interact, establish dominant positions, and respond to changes in environmental factors such as diet. In this study, gnotobiotic mice were colonized with an artificial microbiota comprising 12 sequenced human gut bacterial species and fed oscillating diets of disparate composition. Rapid, reproducible, and reversible changes in the structure of this assemblage were observed. Time-series microbial RNA-Seq analyses revealed staggered functional responses to diet shifts throughout the assemblage that were heavily focused on carbohydrate and amino acid metabolism. High-resolution shotgun metaproteomics confirmed many of these responses at a protein level. One member, Bacteroides cellulosilyticus WH2, proved exceptionally fit regardless of diet. Its genome encoded more carbohydrate active enzymes than any previously sequenced member of the Bacteroidetes. Transcriptional profiling indicated that B. cellulosilyticus WH2 is an adaptive forager that tailors its versatile carbohydrate utilization strategy to available dietary polysaccharides, with a strong emphasis on plant-derived xylans abundant in dietary staples like cereal grains. Two highly expressed, diet-specific polysaccharide utilization loci (PULs) in B. cellulosilyticus WH2 were identified, one with characteristics of xylan utilization systems. Introduction of a B. cellulosilyticus WH2 library comprising >90,000 isogenic transposon mutants into gnotobiotic mice, along with the other artificial community members, confirmed that these loci represent critical diet-specific fitness determinants. Carbohydrates that trigger dramatic increases in expression of these two loci and many of the organism's 111 other predicted PULs were identified by RNA-Seq during in vitro growth on 31 distinct carbohydrate substrates, allowing us to better interpret in vivo RNA-Seq and proteomics data. These results offer insight into how gut microbes adapt to dietary perturbations at both a community level and from the perspective of a well-adapted symbiont with exceptional saccharolytic capabilities, and illustrate the value of artificial communities.

Genes in order:

BcellWH2_01286, 1-2358 (-): CAZyme, GH133
BcellWH2_01287 (treZ_1), 2394-5222 (-): CAZyme, GH13_10
BcellWH2_01288, 5464-6879 (-): hypothetical protein
BcellWH2_01289, 6907-8091 (-): hypothetical protein
BcellWH2_01290, 8114-9739 (-): transporter, TC 8.A.46.1.1
BcellWH2_01291, 9761-12856 (-): transporter, TC 1.B.14.6.1
BcellWH2_01292 (lacZ_6), 13728-16205 (-): CAZyme, GH2
BcellWH2_01293 (ganB), 16231-17415 (-): CAZyme, GH53
BcellWH2_01294, 17463-20030 (-): CAZyme, GH147